Data on one enzyme class from the literature (BRENDA) (part 4 of 4)
Reaction: fibroblast activation protein requires substrates with Pro at P1 and Gly or D-amino acids at P2. Met-alpha2-antiplasmin is cleaved N-terminally at Pro3-Leu4 and Pro12-Asn13 into Asn-alpha2-antiplasmin that is rapidly cross-linked to fibrin and protects it from digestion by plasmin
Natural substrates and products in Mus musculus: Gelatin + H2O -> ? [O'Brien 2008]; complement C1q tumor necrosis factor-related protein 6 + H2O -> ? (cleavage at position 26 after a Val-Pro sequence) [Zhang 2019]; CXCL-5 + H2O -> ? (processing of CXCL-5 at position 42, which is after an Ala-Pro sequence) [Zhang 2019]; extracellular matrix protein 1 + H2O -> ? (cleavage occurrs at position 142 after a Lys-Pro sequence) [Zhang 2019]; extracellular matrix protein CN-I + H2O -> ? [Zhang 2019]; extracellular matrix protein CN-III + H2O -> ? [Zhang 2019]; extracellular matrix protein CN-V + H2O -> ? [Zhang 2019]; fibrillin-2 + H2O -> ? (cleavage occurrs at position 60, in the propeptide domain, after a Gly-Pro sequence) [Zhang 2019]; lysyl oxidase homolog 2 + H2O -> ? (cleavage at position 36 after a Tyr-Pro sequence that follows the signal peptide) [Zhang 2019]; the enzyme has both dipeptidyl aminopeptidase and endopeptidase activities, and can hydrolyze the post-proline bond [Zhang 2019]; Type I collagen + H2O -> ? [Zhang 2019]; type III collagen + H2O -> ? [Zhang 2019]; type V collagen + H2O -> ? [Zhang 2019]; Collagen + H2O -> ? (cleavage of type I collagen by fibroblast activation protein-? enhances class A scavenger receptor mediated macrophage adhesion) [Mazur 2016]
Substrates and products in Mus musculus: L-Ala-Pro-7-amido-4-trifluoromethylcoumarin + H2O -> L-Ala-Pro + 7-amino-4-trifluoromethylcoumarin [O'Brien 2008]; acetyl-Gly-Pro-9-di-3-sulfonylpropylaminobenzo[a]phenoxazonium perchlorate + H2O -> acetyl-Gly-Pro + 9-di-3-sulfonylpropylaminobenzo[a]phenoxazonium perchlorate [Lai 2007]; acetyl-Gly-Pro-Gly-Pro-9-di-3-sulfonylpropylaminobenzo[a]phenoxazonium perchlorate + H2O -> acetyl-Gly-Pro-Gly-Pro + 9-di-3-sulfonylpropylaminobenzo[a]phenoxazonium perchlorate (most efficient substrate, FAP shows a greater catalytic efficiency for acetyl-Gly-Pro-Gly-Pro-9-di-3-sulfonylpropylaminobenzo[a]phenoxazonium perchlorate than for acetyl-Gly-Pro-9-di-3-sulfonylpropylaminobenzo[a]phenoxazonium perchlorate and TSGP-9-di-3-sulfonylpropylaminobenzo[a]phenoxazonium perchlorate) [Lai 2007]; Ala-Pro-Ala-Pro-9-di-3-sulfonylpropylaminobenzo[a]phenoxazonium perchlorate + H2O -> Ala-Pro-Ala-Pro + 9-di-3-sulfonylpropylaminobenzo[a]phenoxazonium perchlorate [Lai 2007]; shows no activity with Gly-Pro-Gly-Pro-9-di-3-sulfonylpropylaminobenzo[a]phenoxazonium perchlorate [Lai 2007]; TSGP-9-di-3-sulfonylpropylaminobenzo[a]phenoxazonium perchlorate + H2O -> TSGP + 9-di-3-sulfonylpropylaminobenzo[a]phenoxazonium perchlorate [Lai 2007]; Boc-Ala-Gly-Pro-Arg-7-amido-4-methylcoumarin + H2O -> Boc-Ala-Gly-Pro-Arg + 7-amino-4-methylcoumarin [Keane 2013]; Gly-Pro-7-amido-4-methylcoumarin + H2O -> Gly-Pro + 7-amino-4-methylcoumarin [Keane 2013]; Collagen + H2O -> ? [Mazur 2016]
Inhibitors (-) in Mus musculus: 4-(2-aminoethyl)-benzenesulfonylfluoride (5 mM) [O'Brien 2008]; 4-amidino-phenylsulfonylfluoride (0.5 mM) [O'Brien 2008]; diisopropylfluorophosphate (0.005 mM) [O'Brien 2008]; HgCl2 [O'Brien 2008]; N-ethylmaleimide [O'Brien 2008]; Phenylmethylsulfonylfluoride (1 mM) [O'Brien 2008]; Talabostat [O'Brien 2008]
KM in Mus musculus: 0.25 mM for L-Ala-Pro-7-amido-4-trifluoromethylcoumarin (recombinant enzyme) [O'Brien 2008]
Function in Mus musculus: malfunction (plasma from FAP-deficient mice exhibits slower than wild-type clotting times) [Zhang 2019]; physiological function (the enzyme plays a role in mediating communication between activated fibroblasts and macrophages) [Mazur 2016]
Localisation in Mus musculus: membrane [O'Brien 2008]; extracellular [Keane 2013]; membrane (transmembrane-anchored) [Zhang 2019]
Source tissue in Mus musculus: embryo [Ramirez-Montagut 2004]; fibroblast [Ramirez-Montagut 2004]; melanocyte [Ramirez-Montagut 2004]; not expressed in melanomas [Ramirez-Montagut 2004]; melanoma cell line [O'Brien 2008]; blood serum [Keane 2013]; brain (lowenzyme activity) [Keane 2013]; carcinoma cell [Keane 2013]; leukocyte (lowenzyme activity) [Keane 2013]; liver (the protease fibroblast activation protein is a specific marker of activated mesenchymal cells in tumor stroma and fibrotic liver) [Keane 2013]; mesenchymal cell (the protease fibroblast activation protein is a specific marker of activated mesenchymal cells in tumor stroma and fibrotic liver) [Keane 2013]; the protease fibroblast activation protein is a specific marker of activated mesenchymal cells in tumor stroma and fibrotic liver. Highest levels of enzyme activity occur in uterus, pancreas, submaxillary gland and skin, whereas the lowest levels ar found in brain, prostate, leukocytes and testis [Keane 2013]; pancreas (high enzyme activity) [Keane 2013]; prostate (lowenzyme activity) [Keane 2013]; skin (high enzyme activity) [Keane 2013]; submaxillary gland (high enzyme activity) [Keane 2013]; testis (lowenzyme activity) [Keane 2013]; uterus (high enzyme activity) [Keane 2013]; expression is very low in adult organs, but is upregulated by activated fibroblasts in sites of tissue remodeling, including fibrosis, atherosclerosis, arthritis and tumors [Zhang 2019]
Post-translational modification in Mus musculus: glycoprotein [O'Brien 2008]
Variants in Mus musculus: S624A (FAP serine mutant lacking enzymatic activity, as wild type does not rescue dipeptidyl peptidase IV cell surface expression but is a more potent tumor suppressor than the wild type) [Ramirez-Montagut 2004]; generation of FAP gene knockout mice [Keane 2013]
Subunits in Mus musculus: dimer [Zhang 2019]
Cloning in Mus musculus: subcloned into tetracyline-inducible vectors [Ramirez-Montagut 2004]; expressed in HEK-293 cells [Lai 2007]
Purification in Mus musculus: S-200 gel filtration, hydroxylapatite column chromatography, Cibacron blue chromatography, and WGA-agarose column chromatography [O'Brien 2008]
Application in Mus musculus: medicine (tumor suppressor that abrogates tumorigenicity through regulation of cell growth and survival, in vitro, FAP expression restores contact inhibition, leads to cell cylcle arrest at G0/G1 phase, increases susceptibility to stress-induced apoptosis, and leads to caspase activation) [Ramirez-Montagut 2004]
Natural substrates and products in Bos taurus: Gelatin + H2O -> ? [O'Brien 2008]
Substrates and products in Bos taurus: Gelatin + H2O -> ? [Collins 2004]; no hydrolysis of Pro-7-amino-4-methylcoumarin, Gly-Pro-7-amino-4-methylcoumarin, Ala-Pro-7-amino-4-methylcoumarin, pGly-His-Pro-7-amino-4-methylcoumarin, N-benzyloxycarbonyl-Pro-Phe, Gly-Gly-Pro-Ala and N-benzyloxycarbonyl-Gly-Leu-Phe-His [Collins 2004]; N-benzyloxycarbonyl-Gly-Leu-Phe-His + H2O -> ? [Collins 2004]; N-benzyloxycarbonyl-Gly-Pro-7-amido-4-methylcoumarin + H2O -> N-benzyloxycarbonyl-Gly-Pro + 7-amino-4-methylcoumarin [Collins 2004]; N-benzyloxycarbonyl-Gly-Pro-Ala + H2O -> N-benzyloxycarbonyl-Gly-Pro + L-Ala [Collins 2004]; N-benzyloxycarbonyl-Gly-Pro-Glu + H2O -> N-benzyloxycarbonyl-Gly-Pro + L-Glu [Collins 2004]; N-benzyloxycarbonyl-Gly-Pro-His + H2O -> N-benzyloxycarbonyl-Gly-Pro + L-His [Collins 2004]; N-benzyloxycarbonyl-Gly-Pro-Leu + H2O -> N-benzyloxycarbonyl-Gly-Pro + L-Leu [Collins 2004]; N-benzyloxycarbonyl-Gly-Pro-Met + H2O -> N-benzyloxycarbonyl-Gly-Pro + L-Met [Collins 2004]; N-benzyloxycarbonyl-Gly-Pro-Met-His + H2O -> N-benzyloxycarbonyl-Gly-Pro + Met-His [Collins 2004]; N-benzyloxycarbonyl-Gly-Pro-Met-His-Arg-Ser + H2O -> N-benzyloxycarbonyl-Gly-Pro + Met-His-Arg-Ser [Collins 2004]; N-benzyloxycarbonyl-Gly-Pro-Phe + H2O -> N-benzyloxycarbonyl-Gly-Pro + L-Phe [Collins 2004]; N-benzyloxycarbonyl-Gly-Pro-Phe-His + H2O -> N-benzyloxycarbonyl-Gly-Pro + L-Phe-L-His [Collins 2004]; N-benzyloxycarbonyl-Gly-Pro-Phe-His-Arg + H2O -> N-benzyloxycarbonyl-Gly-Pro + Phe-His-Arg [Collins 2004]; N-benzyloxycarbonyl-Gly-Pro-Phe-His-Arg-Ser + H2O -> N-benzyloxycarbonyl-Gly-Pro + Phe-His-Arg-Ser [Collins 2004]; N-benzyloxycarbonyl-Gly-Pro-Ser + H2O -> N-benzyloxycarbonyl-Gly-Pro + L-Ser [Collins 2004]; N-benzyloxycarbonyl-Gly-Pro-Tyr + H2O -> N-benzyloxycarbonyl-Gly-Pro + L-Tyr [Collins 2004]
Inhibitors (-) in Bos taurus: diisopropylfluorophosphate (irreversible inhibition) [Collins 2004]; not inhibited by JTP-4819, Fmoc-Ala-pyrrCN and N-benzyloxycarbonyl-Phe-Pro-BT [Collins 2004]
KM in Bos taurus: 0.27 mM for Z-Gly-Pro-4-methylcoumarin-7-amide [Collins 2004]
Localisation in Bos taurus: membrane [O'Brien 2008]
Source tissue in Bos taurus: blood serum [Collins 2004]; serum [O'Brien 2008]
Post-translational modification in Bos taurus: glycoprotein [O'Brien 2008]
Molecular weight in Bos taurus: 96000 Da [O'Brien 2008]
pH optimum in Bos taurus: 7.5 [O'Brien 2008]
Temperature optimum in Bos taurus: 37 °C [O'Brien 2008]
pI in Bos taurus: 5.68 (isoelectric focusing) [O'Brien 2008]
Purification in Bos taurus: by column chromatographies, 30197fold to homogeneity [Collins 2004]
Substrates and products in Papio sp.: Boc-Ala-Gly-Pro-Arg-7-amido-4-methylcoumarin + H2O -> Boc-Ala-Gly-Pro-Arg + 7-amino-4-methylcoumarin [Keane 2013]; Gly-Pro-7-amido-4-methylcoumarin + H2O -> Gly-Pro + 7-amino-4-methylcoumarin [Keane 2013]
Localisation in Papio sp.: extracellular [Keane 2013]
Source tissue in Papio sp.: adipose tissue [Keane 2013]; bladder [Keane 2013]; blood serum [Keane 2013]; carcinoma cell [Keane 2013]; colon [Keane 2013]; epididymis [Keane 2013]; liver (the protease fibroblast activation protein is a specific marker of activated mesenchymal cells in tumour stroma and fibrotic liver. The enzyme activity is 14 to 18fold greater in cirrhotic than in non-diseased human liver, and almost doubled in alcoholic cirrhosis) [Keane 2013]; mesenchymal cell (the protease fibroblast activation protein is a specific marker of activated mesenchymal cells in tumour stroma and fibrotic liver) [Keane 2013]; the protease fibroblast activation protein is a specific marker of activated mesenchymal cells in tumour stroma and fibrotic liver. The enzyme activity is greatly elevated in tumours and associated lymph nodes and in fungal-infected skin of unhealthy baboons [Keane 2013]; nerve [Keane 2013]; skin [Keane 2013]; tongue [Keane 2013]
Natural substrates and products in Gallus gallus: Gelatin + H2O -> ? [O'Brien 2008]
Localisation in Gallus gallus: membrane [O'Brien 2008]
Source tissue in Gallus gallus: embryo [O'Brien 2008]
Post-translational modification in Gallus gallus: glycoprotein [O'Brien 2008]
Subunits in Gallus gallus: homodimer (2 * 97000) [O'Brien 2008]
Molecular weight in Gallus gallus: 97000 Da (2 * 97000) [O'Brien 2008]; 160000 Da [O'Brien 2008]
pH optimum in Gallus gallus: 7.6 [O'Brien 2008]
Temperature optimum in Gallus gallus: 37 °C [O'Brien 2008]
Natural substrates and products in Xenopus laevis: Gelatin + H2O -> ? [O'Brien 2008]
Localisation in Xenopus laevis: membrane [O'Brien 2008]
Post-translational modification in Xenopus laevis: glycoprotein [O'Brien 2008]
Purification in Xenopus laevis: S-200 gel filtration, hydroxylapatite column chromatography, Cibacron blue chromatography, and WGA-agarose column chromatography [O'Brien 2008]

Enzyme: EC 3.4.21.B28: fibroblast activation protein alpha subunit.
Protein in Mus musculus: C57BL/6 [Ramirez-Montagut 2004]; Fap (P97321) [O'Brien 2008, Keane 2013]; studied in [Lai 2007, Zhang 2019, Mazur 2016]
Names used in Mus musculus: FAP [Ramirez-Montagut 2004, Lai 2007]; FAPalpha [Ramirez-Montagut 2004, O'Brien 2008]; fibroblast activation protein alpha (member of the group type II integral serine proteases, subfamily S9b, with gelatinase and N-terminal post-prolyl amino peptidase activities) [O'Brien 2008]; seprase [O'Brien 2008]; surface expressed protease [O'Brien 2008]; fibroblast activation protein (has also endopeptidase activity) [Lai 2007]; FAP-specific protease [Keane 2013]; fibroblast activation protein-specific protease [Keane 2013]; fibroblast activation protein-alpha [Zhang 2019, Mazur 2016]
Protein in Bos taurus: studied in [Collins 2004, O'Brien 2008]
Names used in Bos taurus: fibroblast activation protein alpha [Collins 2004]; seprase [Collins 2004, O'Brien 2008]; Z-Pro-prolinal-insensitive peptidase [Collins 2004]; ZIP [Collins 2004]; FAPalpha [O'Brien 2008]; fibroblast activation protein alpha (member of the group type II integral serine proteases, subfamily S9b, with gelatinase and N-terminal post-prolyl amino peptidase activities) [O'Brien 2008]; surface expressed protease [O'Brien 2008]
Protein in Papio sp.: studied in [Keane 2013]
Names used in Papio sp.: FAP-specific protease [Keane 2013]; fibroblast activation protein-specific protease [Keane 2013]
Protein in Gallus gallus: studied in [O'Brien 2008]
Names used in Gallus gallus: FAPalpha [O'Brien 2008]; fibroblast activation protein alpha (member of the group type II integral serine proteases, subfamily S9b, with gelatinase and N-terminal post-prolyl amino peptidase activities) [O'Brien 2008]; seprase [O'Brien 2008]; surface expressed protease [O'Brien 2008]
Protein in Xenopus laevis: fap.L (Q91651) [O'Brien 2008]
Names used in Xenopus laevis: FAPalpha [O'Brien 2008]; fibroblast activation protein alpha (member of the group type II integral serine proteases, subfamily S9b, with gelatinase and N-terminal post-prolyl amino peptidase activities) [O'Brien 2008]; seprase [O'Brien 2008]; surface expressed protease [O'Brien 2008]
Protein in Mus musculus C57BL/6: C57BL/6 [Ramirez-Montagut 2004]

References:
[Collins 2004] Collins, P.J.; McMahon, G.; OBrien, P.; OConnor, B. Purification, identification and characterisation of seprase from bovine serum (2004), Int. J. Biochem. Cell Biol., 36, 2320-2333.
[Ramirez-Montagut 2004] Ramirez-Montagut, T.; Blachere, N.E.; Sviderskaya, E.V.; Bennett, D.C.; Rettig, W.J.; Garin-Chesa, P.; Houghton, A.N. FAPalpha, a surface peptidase expressed during wound healing, is a tumor suppressor (2004), Oncogene, 23, 5435-5446.
[O'Brien 2008] O'Brien, P.; O'Connor, B.F. Seprase: An overview of an important matrix serine protease (2008), Biochim. Biophys. Acta, 1784, 1130-1145.
[Lai 2007] Lai, K.S.; Ho, N.; Cheng, J.D.; Tung, C. Selective fluorescence probes for dipeptidyl peptidase activity-fibroblast activation protein and dipeptidyl peptidase IV (2007), Bioconjug. Chem., 18, 1246-1250.
[Keane 2013] Keane, F.M.; Yao, T.W.; Seelk, S.; Gall, M.G.; Chowdhury, S.; Poplawski, S.E.; Lai, J.H.; Li, Y.; Wu, W.; Farrell, P.; Vieira de Ribeiro, A.J.; Osborne, B.; Yu, D.M.; Seth, D.; Rahman, K.; Haber, P.; Topaloglu, A.K.; Wang, C.; Thomson, S.; Hennessy, A.; Prins, J.; Twigg, S.M.; McLennan, S.V.; McCaughan, G.W.; Ba, B.a.c. Quantitation of fibroblast activation protein (FAP)-specific protease activity in mouse, baboon and human fluids and organs (2013), FEBS open bio, 4, 43-54.
[Zhang 2019] Zhang, H.E.; Hamson, E.J.; Koczorowska, M.M.; Tholen, S.; Chowdhury, S.; Bailey, C.G.; Lay, A.J.; Twigg, S.M.; Lee, Q.; Roediger, B.; Biniossek, M.L.; ORourke, M.B.; McCaughan, G.W.; Keane, F.M.; Schilling, O.; Gorrell, M.D. Identification of novel natural substrates of fibroblast activation protein-alpha by differential degradomics and proteomics (2019), Mol. Cell. Proteomics, 18, 65-85 .
[Mazur 2016] Mazur, A.; Holthoff, E.; Vadali, S.; Kelly, T.; Post, S.R. Cleavage of type I collagen by fibroblast activation protein-alpha enhances class A scavenger receptor mediated macrophage adhesion (2016), PLoS ONE, 11, e0150287 .